1-hexadecanoyl-2-(4Z,7Z,10Z,13Z,16Z,19Z-docosahexaenoyl)-sn-glycero-3-phosphoethanolamine (cpd40978) in ModelSEED biochemistry

formula C43H74NO8P, charge 0; SMILES CC/C=C\C/C=C\C/C=C\C/C=C\C/C=C\C/C=C\CCC(=O)O[C@H](COC(=O)CCCCCCCCCCCCCCC)COP(=O)([O-])OCC[NH3+]; InChIKey MPWUZHVZZKSTPV-MADBQMNMSA-N

Synonyms: 1-palmitoyl-2-(4Z,7Z,10Z,13Z,16Z,19Z-docosahexaenoyl)-sn-glycero-3-phosphoethanolamine zwitterion; 1-palmitoyl-2-docosahexaenoyl-GPE; 1-palmitoyl-2-docosahexaenoyl-GPE (16:0/22:6); 1-palmitoyl-2-docosahexaenoyl-sn-glycero-3-phosphoethanolamine zwitterion; 2-azaniumylethyl (2R)-2-[(4Z,7Z,10Z,13Z,16Z,19Z)-docosa-4,7,10,13,16,19-hexaenoyloxy]-3-(hexadecanoyloxy)propyl phosphate; GPE(16:0/22:6); PE(16:0/22:6(4Z,7Z,10Z,13Z,16Z,19Z)); PE(16:0/22:6)

ChEBI 78261

Consumed in:
- L-Serine + 1-hexadecanoyl-2-(4Z,7Z,10Z,13Z,16Z,19Z-docosahexaenoyl)-sn-glycero-3-phosphoethanolamine <=> Aminoethanol + 1-hexadecanoyl-2-(4Z,7Z,10Z,13Z,16Z,19Z-docosahexaenoyl)-sn-glycero-3-phosphoserine (rxn51398)
- S-Adenosyl-L-methionine + 1-hexadecanoyl-2-(4Z,7Z,10Z,13Z,16Z,19Z-docosahexaenoyl)-sn-glycero-3-phosphoethanolamine <=> S-Adenosyl-homocysteine + H+ + 1-hexadecanoyl-2-(4Z,7Z,10Z,13Z,16Z,19Z-docosahexaenoyl)-sn-glycero-3-phospho-N-methylethanolamine (rxn56989)